SynGO synapse annotation of RPLP0
Organism: Homo sapiens
Type: Gene Ontology causal activity model
Rationale: The authors isolated hPSD from neocortical biopsies of nine adults (Supplementary Table 1 and Supplementary Fig. 1a) and performed proteomic profiling using LC-MS/MS to comprehensively identify a total of 1,461 proteins (total hPSD), 748 of which were detected in all three replicates (consensus hPSD, used for all subsequent analysis, except where explicitly stated otherwise; Supplementary Table 2).. Experimental description: Subspecies, age or other: not specified.
Gene products: RPLP0

Annotated activities:
1. activity of RPLP0 [PMID 21170055]
   occurs in: postsynaptic density (part of cerebellum) [PMID 21170055]
2. activity of RPLP0 [PMID 21170055]
   occurs in: postsynaptic density (part of forebrain) [PMID 21170055]